EC 1.5.1.15: methylenetetrahydrofolate dehydrogenase (NAD+) (BRENDA) (part 3 of 3)

Protein in Methanosarcina barkeri: folD (Q46A53) [Buchenau 2004]
Substrates and products in Methanosarcina barkeri: 5,10-methylenetetrahydrofolate + NAD+ -> 5,10-methenyltetrahydrofolate + NADH + H+ (the bifunctional enzyme also shows N5,N10-methenyltetrahydrofolate cyclohydrolase activity EC 3.5.4.9. with NADP+ (1 mM), the enzyme shows less than 0.1% of the activity obtained with NAD+ (1 mM). The purified enzyme shows no activity with methylene-tetrahydromethanopterin or with 5,10-methylenetetrahydrosarcinapterin either in the presence of NAD+ or NADP+ or in the presence of F420) [Buchenau 2004]
Cofactors in Methanosarcina barkeri: NAD+ (with NADP+ (1 mM), the enzyme shows less than 0.1% of the activity obtained with NAD+ (1 mM)) [Buchenau 2004]
KM in Methanosarcina barkeri: for 5,10-methylenetetrahydrofolate (pH 6.0, 37°C, the Km-value for 5,10-methylenetetrahydrofolate in the presence of 2.7 mM NAD+ is below 0.005 mM) [Buchenau 2004]; 0.15 mM for NAD+ (pH 6.0, 37°C) [Buchenau 2004]
Specific activity in Methanosarcina barkeri: 1-2 µmol/min/mg (pH 6.0, 37°C, purified enzyme, recombinant) [Buchenau 2004]; 5 µmol/min/mg (pH 6.0, 37°C, extract from Escherichia coli cells carrying the expression vector) [Buchenau 2004]
Subunits in Methanosarcina barkeri: x * 31000, SDS-PAGE [Buchenau 2004]; x * 318700, calculated from sequence [Buchenau 2004]
Molecular weight in Methanosarcina barkeri: 31000 Da (x * 31000, SDS-PAGE) [Buchenau 2004]; 318700 Da (x * 318700, calculated from sequence) [Buchenau 2004]
pH optimum in Methanosarcina barkeri: 6 [Buchenau 2004]
Temperature optimum in Methanosarcina barkeri: 37 °C (assay at) [Buchenau 2004]
Cloning in Methanosarcina barkeri: heterologously overproduced in Escherichia coli with a C-terminal His6-tag [Buchenau 2004]
Names used in Methanosarcina barkeri: bifunctional N5,N10-methylene-H4F dehydrogenase/N5,N10-methenyltetrahydrofolate cyclohydrolase (bifunctional enzyme EC 1.5.1.15/EC 3.5.4.9) [Buchenau 2004]; FolD (bifunctional enzyme EC 1.5.1.15/EC 3.5.4.9) [Buchenau 2004]; NAD+-dependent methylene-H4F dehydrogenase [Buchenau 2004]

Protein in Drosophila melanogaster: studied in [Price 1993, Appling 1997, Mackenzie 1997, Patel 2002]; fruit fly, cell line S3 [Tremblay 1995]
Natural substrates and products in Drosophila melanogaster: L-5,10-methenyl-tetrahydrofolate + NADH <=> L-5,10-methylenetetrahydrofolate + NAD+ [Price 1993, Tremblay 1995, Appling 1997, Mackenzie 1997, Patel 2002]; L-5,10-methylenetetrahydrofolate + NAD+ <=> 5,10-methenyl-tetrahydrofolate + NADH [Price 1993, Tremblay 1995, Appling 1997, Mackenzie 1997, Patel 2002]
Localisation in Drosophila melanogaster: mitochondrion [Price 1993, Tremblay 1995, Appling 1997, Mackenzie 1997]; cytoplasm [Tremblay 1995, Appling 1997, Mackenzie 1997]
Source tissue in Drosophila melanogaster: embryo [Tremblay 1995]
Cloning in Drosophila melanogaster: cDNA clones of gene DNMDMC encoding the bifunctional protein [Price 1993]
Names used in Drosophila melanogaster: NMDMC [Tremblay 1995]

Protein in Choristoneura fumiferana: spruce budworm, cell lines IPRI CF1, IPRI CF16T, IPRI CF124T, FPMI-CF-70, FPMI-CF-27 and FPMI-34 [Tremblay 1995]
Natural substrates and products in Choristoneura fumiferana: L-5,10-methenyl-tetrahydrofolate + NADH <=> L-5,10-methylenetetrahydrofolate + NAD+ [Tremblay 1995]; L-5,10-methylenetetrahydrofolate + NAD+ <=> 5,10-methenyl-tetrahydrofolate + NADH [Tremblay 1995]
Source tissue in Choristoneura fumiferana: fat body [Tremblay 1995]; integument [Tremblay 1995]; larva (neonate) [Tremblay 1995]; ovary [Tremblay 1995]; testis [Tremblay 1995]

Protein in Cricetulus griseus: chinese hamster, ovary lines TR-3 and LR-73, 3T3and 3T3-SV40 [Mejia 1985]; cell line CHO [Di Pietro 2002]
Natural substrates and products in Cricetulus griseus: L-5,10-methenyl-tetrahydrofolate + NADH <=> L-5,10-methylenetetrahydrofolate + NAD+ [Mejia 1985, Di Pietro 2002]; L-5,10-methylenetetrahydrofolate + NAD+ <=> 5,10-methenyl-tetrahydrofolate + NADH [Mejia 1985, Di Pietro 2002]
Specific activity in Cricetulus griseus: 0.003 µmol/min/mg (cell line LR-73, chinese hamster ovary) [Mejia 1985]; 0.005 µmol/min/mg (cell line TR-3, transformed) [Mejia 1985]
Source tissue in Cricetulus griseus: ovary [Mejia 1985]

Protein in Spodoptera frugiperda: fall armyworm, cell line Sf9 [Tremblay 1995, Mackenzie 1997]
Natural substrates and products in Spodoptera frugiperda: L-5,10-methenyl-tetrahydrofolate + NADH <=> L-5,10-methylenetetrahydrofolate + NAD+ [Tremblay 1995, Mackenzie 1997]; L-5,10-methylenetetrahydrofolate + NAD+ <=> 5,10-methenyl-tetrahydrofolate + NADH [Tremblay 1995, Mackenzie 1997]
KM in Spodoptera frugiperda: 0.013 mM for NAD+ [Mackenzie 1997]; 0.03 mM for methenyltetrahydrofolate [Mackenzie 1997]
Specific activity in Spodoptera frugiperda: 43 µmol/min/mg [Mackenzie 1997]
Localisation in Spodoptera frugiperda: cytoplasm [Tremblay 1995, Mackenzie 1997]

Protein in Cricetus cricetus: black bellied hamster, cell line HA-Py(T), a polyoma virus-transformed hamster embryo fibroblast [Mejia 1985]
Natural substrates and products in Cricetus cricetus: L-5,10-methenyl-tetrahydrofolate + NADH <=> L-5,10-methylenetetrahydrofolate + NAD+ [Mejia 1985]; L-5,10-methylenetetrahydrofolate + NAD+ <=> 5,10-methenyl-tetrahydrofolate + NADH [Mejia 1985]
Specific activity in Cricetus cricetus: 0.0042 µmol/min/mg (hamster embryo fibroblast, Polyoma virus transformed) [Mejia 1985]
Source tissue in Cricetus cricetus: embryo [Mejia 1985]; fibroblast (embryo fibroblast) [Mejia 1985]

Protein in Mesocricetus auratus: Syrian hamster [Mejia 1985]
Natural substrates and products in Mesocricetus auratus: L-5,10-methenyl-tetrahydrofolate + NADH <=> L-5,10-methylenetetrahydrofolate + NAD+ [Mejia 1985]; L-5,10-methylenetetrahydrofolate + NAD+ <=> 5,10-methenyl-tetrahydrofolate + NADH [Mejia 1985]
Specific activity in Mesocricetus auratus: 0.00076 µmol/min/mg (fibroblasts, syrian hamster embryo) [Mejia 1985]
Source tissue in Mesocricetus auratus: embryo [Mejia 1985]; fibroblast (embryo fibroblast) [Mejia 1985]

Protein in Gottschalkia acidurici: studied in [Moore 1974]
Natural substrates and products in Gottschalkia acidurici: L-5,10-methenyl-tetrahydrofolate + NADH <=> L-5,10-methylenetetrahydrofolate + NAD+ [Moore 1974]; L-5,10-methylenetetrahydrofolate + NAD+ <=> 5,10-methenyl-tetrahydrofolate + NADH [Moore 1974]
Cofactors in Gottschalkia acidurici: NAD+ (active with both NAD+ and NADP+) [Moore 1974]; NADP+ (active with both NAD+ and NADP+) [Moore 1974]

Protein in Bos taurus: bovine [Smith 1990]
Natural substrates and products in Bos taurus: L-5,10-methenyl-tetrahydrofolate + NADH <=> L-5,10-methylenetetrahydrofolate + NAD+ [Smith 1990]; L-5,10-methylenetetrahydrofolate + NAD+ <=> 5,10-methenyl-tetrahydrofolate + NADH [Smith 1990]
Specific activity in Bos taurus: 0.0002 µmol/min/mg (adrenal cortex) [Smith 1990]
Source tissue in Bos taurus: adrenal cortex [Smith 1990]

Protein in Antheraea eucalypti: moth, cell line (ATCC)CCL 80 [Tremblay 1995]
Natural substrates and products in Antheraea eucalypti: L-5,10-methenyl-tetrahydrofolate + NADH <=> L-5,10-methylenetetrahydrofolate + NAD+ [Tremblay 1995]; L-5,10-methylenetetrahydrofolate + NAD+ <=> 5,10-methenyl-tetrahydrofolate + NADH [Tremblay 1995]
Source tissue in Antheraea eucalypti: ovary (pupal ovaries) [Tremblay 1995]

Protein in Malacosoma disstria: forest tent caterpillar, cell line IPRI-MD-66 [Tremblay 1995]
Natural substrates and products in Malacosoma disstria: L-5,10-methenyl-tetrahydrofolate + NADH <=> L-5,10-methylenetetrahydrofolate + NAD+ [Tremblay 1995]; L-5,10-methylenetetrahydrofolate + NAD+ <=> 5,10-methenyl-tetrahydrofolate + NADH [Tremblay 1995]
Source tissue in Malacosoma disstria: hemocyte [Tremblay 1995]

Protein in Mycolicibacterium smegmatis ATCC 700084: MSMEG_6596 (A0R6M0), MSMEG_6649 (A0R6S0) [Sah 2020]
Natural substrates and products in Mycolicibacterium smegmatis ATCC 700084: 5,10-methenyltetrahydrofolate + NADH + H+ => 5,10-methylenetetrahydrofolate + NAD+ [Sah 2020]
Substrates and products in Mycolicibacterium smegmatis ATCC 700084: identification of the reaction product of MSMEG_6596 by LC-MS/MS [Sah 2020]; identification of the reaction product of MSMEG_6649 by LC-MS/MS [Sah 2020]

Protein in Saccharomyces cerevisiae KSY8: studied in [Barlowe 1990]
Natural substrates and products in Saccharomyces cerevisiae KSY8: L-5,10-methenyl-tetrahydrofolate + NADH <=> L-5,10-methylenetetrahydrofolate + NAD+ [Barlowe 1990]; L-5,10-methylenetetrahydrofolate + NAD+ <=> 5,10-methenyl-tetrahydrofolate + NADH [Barlowe 1990]

Protein in Rattus norvegicus Fischer: Fischer [Smith 1990]
Natural substrates and products in Rattus norvegicus Fischer: L-5,10-methenyl-tetrahydrofolate + NADH <=> L-5,10-methylenetetrahydrofolate + NAD+ [Smith 1990]; L-5,10-methylenetetrahydrofolate + NAD+ <=> 5,10-methenyl-tetrahydrofolate + NADH [Smith 1990]

Protein in Methanosarcina barkeri DSM 804: folD (Q46A53) [Buchenau 2004]
Substrates and products in Methanosarcina barkeri DSM 804: 5,10-methylenetetrahydrofolate + NAD+ -> 5,10-methenyltetrahydrofolate + NADH + H+ (the bifunctional enzyme also shows N5,N10-methenyltetrahydrofolate cyclohydrolase activity EC 3.5.4.9. with NADP+ (1 mM), the enzyme shows less than 0.1% of the activity obtained with NAD+ (1 mM). The purified enzyme shows no activity with methylene-tetrahydromethanopterin or with 5,10-methylenetetrahydrosarcinapterin either in the presence of NAD+ or NADP+ or in the presence of F420) [Buchenau 2004]

Protein in no activity by Mycobacterium smegmatis MSMEG_6664 / no activity by Mycobacterium smegmatis MSMEI_6484: studied in [Sah 2020]

References:
[Moore 1974] Moore, M.R.; O'Brien, W.E.; Ljungdahl, L.G. Purification and characterisation of nicotinamide adenine dinucleotide-dependent methylenetetrahydrofolate dehydrogenase from Clostridium formicoaceticum (1974), J. Biol. Chem., 249, 5250-5253.
[Mejia 1985] Mejia, N.; Mackenzie, R.E. NAD-dependent methylenetetrahydrofolate dehydrogenase is expressed by immortal cells (1985), J. Biol. Chem., 260, 14616-14620.
[Barlowe 1990] Barlowe, C.K.; Appling, D.R. Isolation and characterization of a novel eukaryotic monofunctional NAD+-dependent 5,10-methylenetetrahydrofolate dehydrogenase (1990), Biochemistry, 29, 7089-7094.
[Smith 1990] Smith, G.K.; Banks, S.D.; Monaco, T.J.; Rigual, R.; Duch, D.S.; Mullin, R.J.; Huber, B.E. Activity of an NAD-dependent 5,10-methylenetetrahydrofolate dehydrogenase in normal tissue, neoplastic cells, and oncogene-transformed cells (1990), Arch. Biochem. Biophys., 283, 367-371.
[Price 1993] Price, B.D.; Laughon, A. The isolation and characterization of a Drosophila gene encoding a putative NAD-dependent methylenetetrahydrofolate dehydrogenase-methenyltetrahydrofolate cyclohydrolase (1993), Biochim. Biophys. Acta, 1173, 94-98.
[Tremblay 1995] Tremblay, G.B.; Sohi, S.S.; Retnakaran, A.; Mackenzie, R.E. NAD-dependent methylenetetrahydrofolate dehydrogenase-methenyltetrahydrofolate cyclohydrolase is targeted to the cytoplasm in insect cell lines (1995), FEBS Lett., 368, 177-182.
[Appling 1997] Appling, D.R.; West, M.G. Monofunctional NAD-dependent 5,10-methylenetetrahydrofolate dehydrogenase from Saccharomyces cerevisiae (1997), Methods Enzymol., 281, 178-188.
[Mackenzie 1997] Mackenzie, R.E. Mitochondrial NAD-dependent methylenetetrahydrofolate dehydrogenase-methenyltetrahydrofolate cyclohydrolase (1997), Methods Enzymol., 281, 171-177.
[Di Pietro 2002] Di Pietro, E.; Sirois, J.; Trenblay, M.L.; Mackenzie, R.E. Mitochondrial NAD-dependent methylenetetrahydrofolate dehydrogenase-methenyltetrahydrofolate cyclohydrolase is essential for embryonic development (2002), Mol. Cell. Biol., 22, 4158-4166.
[Patel 2002] Patel, H.; Christensen, K.E.; Mejia, N.; Mackenzie, R.E. Mammalian mitochondrial methylenetetrahydrofolate dehydrogenase-cyclohydrolase (2002), Arch. Biochem. Biophys., 403, 145-148.
[Buchenau 2004] Buchenau, B.; Thauer, R.K. Tetrahydrofolate-specific enzymes in Methanosarcina barkeri and growth dependence of this methanogenic archaeon on folic acid or p-aminobenzoic acid (2004), Arch. Microbiol., 182, 313-325.
[Sah 2020] Sah, S.; Lahry, K.; Talwar, C.; Singh, S.; Varshney, U. Monomeric NADH-oxidizing methylenetetrahydrofolate reductases from Mycobacterium smegmatis lack flavin coenzyme (2020), J. Bacteriol., 202, e00709-19 .